SynGO synapse annotation of Ctbp2
GO-CAM causal activity model. Organism: Mus musculus.
Rationale: Fig. 1 shows the localization of CTBP2 isoform 2 (RIBEYE) at synaptic ribbons by immunogold EM. CTBP2 antibodies as well as RIBEYE specific antibodies were used.. Experimental description: "Characterization of the photoreceptor ribbon protein RIBEYE in wild-type and Bassoon mutant mice", figure 1 legend

Annotated activities:
1. activity of Ctbp2 [PMID 15728193]
   occurs in: presynaptic active zone cytoplasmic component (part of photoreceptor ribbon synapse) [PMID 15728193]
2. activity of Ctbp2 [PMID 15728193]
   occurs in: presynaptic active zone cytoplasmic component (part of glutamatergic synapse (part of retina)) [PMID 15728193]

Gene products: Ctbp2